Category: C14: Caspase
Organism: Homo sapiens
Source: scConnect, family

Members (11):
- CASP1, CASP10, CASP14, CASP2, CASP3, CASP4, CASP5, CASP6, CASP7, CASP8, CASP9